DECR2: pathway-derived functional interactions
Reactome functional interaction network. Organism: Homo sapiens.

DECR2 is functionally linked, without direction, to [same complex, shared input] PEX10, PEX12, PEX13, PEX14, PEX2, PEX5.